Oxidative phosphorylation in Shigella flexneri

Class: Energy metabolism

Member: Cytochrome bd-I ubiquinol oxidase subunit 1, gene cydA (SF0564), UniProt P0ABK1, EC 7.1.1.7
  2 a ubiquinol + O2(in) + 4 H(+)(in) = 2 a ubiquinone + 2 H2O(in) + 4 H(+)(out) [RHEA:40527]
  Cofactors: heme b, heme d cis-diol
  Location: Cell inner membrane; Multi-pass membrane protein
  Function: A terminal oxidase that produces a proton motive force by the vectorial transfer of protons across the inner membrane. It is the component of the aerobic respiratory chain of E.coli that predominates when cells are grown at low aeration. Generates a proton motive force using protons and electrons from opposite sides of the membrane to generate H(2)O, transferring 1 proton/electron.
